Curated chemical-gene interactions, Comparative Toxicogenomics Database
Organism: Mus musculus

Interactions in context:
- the compound inhibits the reaction [Adenosine Triphosphate results in decreased activity of [KCNJ11 protein binds to ABCC9 protein]] (PMID 11390963)
- Creatine metabolite inhibits the reaction [the compound inhibits the reaction [Adenosine Triphosphate results in decreased activity of [KCNJ11 protein binds to ABCC9 protein]]] (PMID 11390963)
- ERCC6 gene mutant form results in increased abundance of the compound (PMID 25440059)
- TP73 protein affects the abundance of the compound (PMID 25554796)

Effects on cell and tissue processes:
- AK1 gene mutant form inhibits the reaction [[[Oxygen deficiency results in increased positive regulation of kinase activity] which results in increased adenosine kinase activity] which results in increased abundance of the compound], in Heart (PMID 11390963)
- [[Oxygen deficiency results in increased positive regulation of kinase activity] which results in increased adenosine kinase activity] which results in increased abundance of the compound, in Heart (PMID 11390963)
- [[Amphetamine co-treated with coomassie Brilliant Blue] affects AMP metabolic process] which results in decreased abundance of the compound, in Serum (PMID 31729632)
- [Dietary Fats affects AMP metabolic process] which results in decreased abundance of the compound, in Liver (PMID 26400185)
- Folic Acid inhibits the reaction [[Dietary Fats affects AMP metabolic process] which results in decreased abundance of the compound], in Liver (PMID 26400185)
- [imeglimin affects AMP metabolic process] which results in increased abundance of the compound, in 3T3-L1 Cells, Adipocytes, Intracellular Space (PMID 38768776)
- the compound inhibits the reaction [Adenosine Triphosphate results in increased negative regulation of inward rectifier potassium channel activity], in Myocytes, Cardiac, Cells, Cultured (PMID 11390963)
- AK1 gene mutant form inhibits the reaction [the compound inhibits the reaction [Adenosine Triphosphate results in increased negative regulation of inward rectifier potassium channel activity]], in Myocytes, Cardiac, Cells, Cultured (PMID 11390963)
- the compound results in increased positive regulation of protein serine/threonine kinase activity, in Myocytes, Cardiac, Cells, Cultured (PMID 26670611)
- the compound results in increased positive regulation of protein serine/threonine kinase activity, in Liver (PMID 28257781)
- the compound results in increased positive regulation of protein serine/threonine kinase activity, in 3T3-L1 Cells (PMID 28119079)
- ADIPOQ protein promotes the reaction [the compound results in increased positive regulation of protein serine/threonine kinase activity], in Myocytes, Cardiac, Cells, Cultured (PMID 26670611)
- [Blood Glucose deficiency co-treated with Oxygen deficiency] inhibits the reaction [the compound results in increased positive regulation of protein serine/threonine kinase activity], in Liver (PMID 28477916)
- decamethrin inhibits the reaction [the compound results in increased positive regulation of protein serine/threonine kinase activity], in 3T3-L1 Cells (PMID 28119079)
- Fructose inhibits the reaction [the compound results in increased positive regulation of protein serine/threonine kinase activity], in Liver (PMID 28257781)
- genipin inhibits the reaction [[Blood Glucose deficiency co-treated with Oxygen deficiency] inhibits the reaction [the compound results in increased positive regulation of protein serine/threonine kinase activity]], in Liver (PMID 28477916)
- sirtinol inhibits the reaction [genipin inhibits the reaction [[Blood Glucose deficiency co-treated with Oxygen deficiency] inhibits the reaction [the compound results in increased positive regulation of protein serine/threonine kinase activity]]], in Liver (PMID 28477916)
- [cyanoginosin LR affects regulation of metabolic process] which results in decreased abundance of the compound, in Liver (PMID 26984711)

Compound: Adenosine Monophosphate (MeSH D000249)
